Possible Homo sapiens genes, matched automatically to the figure's text: MTOR, RICTOR, PDK1, PTEN, RHEB, TSC1, TSC2

Caption: The Akt signaling pathway. Growth factor signaling results in activation of PI3K and conversion of PIP2 to PIP3. Proteins containing a PH domain are recruited to the membrane and participate in phosphorylation reactions. PTEN, PP2A, and Rheb-GDP negatively regulate the pathway. PIP2, phosphatidylinositol (3,4)-bisphosphate; PIP3, phosphatidylinositol (3,4,5)-trisphosphate; PH, pleckstrin homology domain; HM, C-terminal hydrophobic motif; 4E-BP, inhibitory eIF4E-binding proteins; S6K, ribosomal S6 kinases; PP2A, protein phosphatase 2A.
Paper: Proinflammatory Stem Cell Signaling in Cardiac Ischemia. Jeremy L. Herrmann, et al. Antioxid Redox Signal. 2009 Aug;11(8):1883-1896. PMC2872207, F4
Pathway figure: Akt signaling pathway
